lilr
Organism: Homo sapiens
Source: Surfaceome, functional category of intercellular communication
Parent category: receptor

Members (10):
- IGSF1, LILRA1, LILRA2, LILRA4, LILRA5, LILRA6, LILRB1, LILRB2, LILRB3, LILRB5